Category: Casein kinase 1 family
Organism: Homo sapiens
Source: HGNC, mainclass

Members (7):
1. CSNK1A1, CSNK1A1L, CSNK1D, CSNK1E, CSNK1G1, CSNK1G2, CSNK1G3